The oxidative stress regulatory pathway in erythrocytes
PharmGKB summary: methylene blue pathway. Ellen M. McDonagh, et al. Pharmacogenet Genomics. ;23(9):498-508. PMC4091817, F2

The oxidative stress regulatory pathway in erythrocytes. A graphical representation showing several of the regulatory mechanisms that prevent oxidative stress in red blood cells, many of which require NADPH from the pentose phosphate pathway. An interactive full color version of this pathway with links to genes and the interconnecting pathways can be found on the PharmGKB website: http://www.pharmgkb.org/pathway/PA165980399. CAT, catalase; G6PD, glucose-6-phosphate dehydrogenase; GPX1, glutathione peroxidase; GSH, reduced glutathione; GSR, glutathione reductase; GSSG, oxidized glutathione; NADP, nicotinamide adenine dinucleotide phosphate; NADPH, reduced nicotinamide adenine dinucleotide phosphate; PRDX2, peroxiredoxin 2; SOD1, superoxide dismutase 1; TXN, thioredoxin; TXNRD1, thioredoxin reductase.

Possible Homo sapiens genes, matched automatically to the figure's text: G6PD, GSR, SOD1, GPX1, TXN, TXNRD1, CAT, PRDX2
